Curated chemical-gene interactions, Comparative Toxicogenomics Database
Organism: Setaria cervi

Effects on cell and tissue processes:
- [oxophenylarsine results in increased lipid oxidation] which results in increased abundance of the compound, in Tissues (PMID 26965172)

Compound: Malondialdehyde (MeSH D008315)
